nitrogen remobilization from senescing leaves

Organisms with evidence: Arabidopsis thaliana col
Source: MetaCyc

Identifier: PWY-6549
Synonyms: L-glutamine biosynthesis (nitrogen remobilization from senescing leaves); glutamine biosynthesis (nitrogen remobilization from senescing leaves)
Pathway class: Transport
Linked pathways: pyruvate -> L-alanine degradation III
Expected taxonomic range: Embryophyta
References: PMID 16690166, 17244043, 11244107, 16527867, 20199623, 20202167

Summary:
General Background

In plants, the protein levels in seeds influence seed survival in natural settings and help determine the seeds' nutritional value and processing properties when they are grown for human and animal consumption. A large fraction of this protein content may be derived from the remobilization of nitrogen from proteins in senescing leaves [PMID 11244107, 16690166, 17244043]. This nitrogen can be transported in the form of amino acids, prinicipally glutamine, through the phloem. Improving the efficiency of this process could lead to the production of seed-based crops with higher protein levels [PMID 20202167].

One of the enzymes in this pathway, pyruvate, orthodiphosphate dikinase (PPDK), plays a prominent role in photosynthesis in C4 plants such as Zea mays (maize), yet it is also expressed in C3 plants, such as Arabidopsis thaliana col. This pathway may help to explain the physiological function of PPDK in C3 plants [PMID 20202167]. Interestingly, in all plant species studied to date, both a cytosolic and a chloroplastic isoform of the PPDK enzyme are generated from alternative promoters upstream of the same chromosomal locus. Over-expression of the cytosolic form of this enzyme in Arabidopsis during senescence can lead to an increase in seed weight and seed nitrogen content indicating that this form of the enzyme may be important for nitrogen remobilization [PMID 20202167].

About This Pathway

Portions of this pathway likely occurs in several subcellular compartments, notably, the cytosol, mitochondria, and chloroplast. The pyruvate that initally feeds into this pathway may be derived from the deamination of some amino acids, such as threonine, glycine, serine, alanine, and cysteine.

Starting with pyruvate, after the sequential activities of cytosolic PPDK and PEP carboxylase, the oxaloacetate (OAA) produced can flow into the TCA cycle in the mitochondria where it can be converted to citrate. The citrate may be metabolized in the mitochondria or the cytosol by aconitase. The subsequent transformation of isocitrate into 2-oxoglutarate can be catalyzed by NAD+-dependent isocitrate dehydrogenase in the mitochondria [PMID 16527867] or by NADP+-dependent isocitrate dehydrogenase in the cytosol [PMID 20199623, 20202167].

In the chloroplast, this 2-oxoglutarate carbon skeleton can then be transformed into a nitrogen-transporting amino acid by the activities of glutamate synthase and glutamine synthase. The resulting L-glutamine can then be exported to seeds through the phloem [PMID 20202167].

Steps:
1. pyruvate + phosphate + ATP <=> H+ + phosphoenolpyruvate + AMP + diphosphate (EC 2.7.9.1; PYRUVATEORTHOPHOSPHATE-DIKINASE-RXN)
   enzyme: pyruvate phosphate dikinase, gene not recorded
   enzyme: pyruvate, phosphate dikinase [Zea mays], encoded by pdk1; located in chloroplast
2. phosphoenolpyruvate + hydrogencarbonate => phosphate + oxaloacetate (EC 4.1.1.31; PEPCARBOX-RXN)
   enzyme: phosphoenolpyruvate carboxylase, gene not recorded
   enzyme: phosphoenolpyruvate carboxylase [Arabidopsis thaliana], encoded by PPC3 (At3g14940); located in cytosol
   enzyme: phosphoenolpyruvate carboxylase, gene not recorded; cofactors: Mg2+; activated by β-D-glucose 6-phosphate (allosteric), glycine (allosteric); inhibited by (S)-malate (allosteric), L-aspartate (allosteric)
   enzyme: phosphoenolpyruvate carboxylase [Methanothermobacter thermautotrophicus], encoded by ppcA (MTH_943); activated by Mg2+ (allosteric); inhibited by GTP, L-aspartate, ATP, potassium chloride, sodium chloride, ADP
   enzyme: phosphoenolpyruvate carboxylase [Methylobacterium extorquens], encoded by ppcA (MexAM1_META1p1732)
   enzyme: phosphoenolpyruvate carboxylase, gene not recorded; activated by phosphate
   enzyme: phosphoenolpyruvate carboxylase [Escherichia coli], encoded by ppc (b3956); cofactors: Mg2+; activated by dioxane, acetyl-CoA (allosteric), β-D-fructose 1,6-bisphosphate (allosteric), GTP (allosteric), CDP, CMP, an alcohol; inhibited by L-aspartate (allosteric), (S)-malate (allosteric), (RS)-phosphomalate, phospholactate (competitive); located in cytosol
   enzyme: phosphoenolpyruvate carboxylase [Zea mays], encoded by pep1; located in cytoplasm
3. acetyl-CoA + H2O + oxaloacetate => citrate + coenzyme A + H+ (EC 2.3.3.3, 2.3.3.16, 2.3.3.1; CITSYN-RXN)
   enzyme: citrate synthase [Escherichia coli], encoded by gltA (b0720); activated by acetyl-CoA (allosteric), K+, ADP-D-ribose; inhibited by 2-oxoglutarate (allosteric), adenosine 3'-monophosphate (competitive), carboxymethyl-CoA, NADH (allosteric), propanoyl-CoA; located in cytosol
   enzyme: citrate synthase, gene not recorded
   enzyme: citrate synthase [Mycobacterium tuberculosis], encoded by gltA2 (Rv0896)
   enzyme: citrate synthase [Daucus carota], encoded by CS (O80433); located in mitochondrion
   enzyme: citrate synthase [Acetobacter aceti], encoded by aarA (P20901)
   enzyme: citrate synthase [Saccharomyces cerevisiae], encoded by CIT3 (YPR001W)
   enzyme: citrate synthase [Helicobacter pylori], encoded by gltA (HP_0026)
   enzyme: citrate synthase [Escherichia coli], encoded by prpC (b0333); located in cytosol
   enzyme: citrate synthase [Haloarcula marismortui], encoded by citZ (Q5UZI9)
   enzyme: citrate synthase [Homo sapiens], encoded by CS (O75390)
   enzyme: citrate synthase [Arabidopsis thaliana], encoded by CSY4 (At2g44350); located in mitochondrion
4. citrate <=> cis-aconitate + H2O (EC 4.2.1.3; ACONITATEDEHYDR-RXN)
   enzyme: citrate dehydratase [Homo sapiens], encoded by ACO2 (Q99798); located in mitochondrial lumen
   enzyme: aconitase [Aspergillus terreus], encoded by Aco (O74699); located in mitochondrial lumen
   enzyme: aconitate hydratase [Salmonella enterica], encoded by acnB (STM0158), acnA (STM1712)
   enzyme: citrate hydro-lyase [Escherichia coli], encoded by acnB (b0118); cofactors: a [4Fe-4S] iron-sulfur cluster; located in cytosol
   enzyme: citrate hydro-lyase (cis-aconitate-forming), gene not recorded (protein aconitase)
   enzyme: Cytoplasmic aconitate hydratase [Homo sapiens], encoded by ACO1 (P21399); located in cytosol
   enzyme: aconitase [Arabidopsis thaliana], encoded by ACO1 (At4g35830)
   enzyme: citrate hydro-lyase (cis-aconitate-forming) [Mycobacterium tuberculosis], encoded by acn (Rv1475c)
   enzyme: aconitate hydratase [Saccharomyces cerevisiae], encoded by ACO1 (YLR304C)
   enzyme: citrate hydro-lyase (cis-aconitate-forming) [Escherichia coli], encoded by acnA (b1276); cofactors: a [4Fe-4S] iron-sulfur cluster; located in cytosol
5. cis-aconitate + H2O <=> D-threo-isocitrate (EC 4.2.1.3; ACONITATEHYDR-RXN)
   enzyme: D-threo-isocitrate hydro-lyase (cis-aconitate-forming) [Mycobacterium tuberculosis], encoded by acn (Rv1475c)
   enzyme: D-threo-isocitrate hydro-lyase (cis-aconitate-forming) [Escherichia coli], encoded by acnA (b1276); cofactors: a [4Fe-4S] iron-sulfur cluster; located in cytosol
   enzyme: aconitate hydratase [Saccharomyces cerevisiae], encoded by ACO1 (YLR304C)
   enzyme: D-threo-isocitrate hydro-lyase [Escherichia coli], encoded by acnB (b0118); cofactors: a [4Fe-4S] iron-sulfur cluster; located in cytosol
   enzyme: aconitase [Arabidopsis thaliana], encoded by ACO1 (At4g35830)
   enzyme: aconitate hydratase [Homo sapiens], encoded by ACO1 (P21399); located in cytosol
   enzyme: D-threo-isocitrate hydro-lyase (cis-aconitate-forming), gene not recorded (protein aconitase)
   enzyme: aconitate hydratase [Homo sapiens], encoded by ACO2 (Q99798); located in mitochondrial lumen
6. D-threo-isocitrate + NAD+ => 2-oxoglutarate + CO2 + NADH (EC 1.1.1.286, 1.1.1.41; ISOCITRATE-DEHYDROGENASE-NAD+-RXN)
   enzyme: NAD+-dependent isocitrate dehydrogenase [Arabidopsis thaliana], encoded by IDH-V (At5g03290) + IDH-II (At2g17130)
   enzyme: isocitrate dehydrogenase [Homo sapiens], encoded by IDH3G (P51553) + IDH3B (O43837) + IDH3A (P50213); located in mitochondrion
   enzyme: isocitrate dehydrogenase [Saccharomyces cerevisiae], encoded by IDH1 (YNL037C) + IDH2 (YOR136W)
7. D-threo-isocitrate + NADP+ <=> 2-oxoglutarate + CO2 + NADPH (EC 1.1.1.42; ISOCITDEH-RXN)
   enzyme: NADP+-dependent isocitrate dehydrogenase [Arabidopsis thaliana], encoded by cICDH (At1g65930)
   enzyme: isocitrate dehydrogenase [Homo sapiens], encoded by IDH2 (P48735), IDH1 (O75874)
   enzyme: isocitrate dehydrogenase [Azotobacter vinelandii], encoded by icd (P16100)
   enzyme: isocitrate dehydrogenase [Haloarcula marismortui], encoded by icd (Q5UXA4)
   enzyme: isocitrate dehydrogenase [Helicobacter pylori], encoded by icd (B2ZP83)
   enzyme: isocitrate dehydrogenase [Escherichia coli], encoded by icd (b1136); cofactors: Mn2+; inhibited by 3-oxalomalate (competitive), oxaloacetate (competitive), glyoxylate (competitive), phenylglyoxal, phosphoenolpyruvate (allosteric); located in cytosol
   enzyme: NADP-dependent isocitrate dehydrogenase [Saccharomyces cerevisiae], encoded by IDP2 (YLR174W); inhibited by 2-oxoglutarate (competitive)
   enzyme: isocitrate dehydrogenase [Mycobacterium tuberculosis], encoded by icd1 (Rv3339c); cofactors: Zn2+, Mg2+
   enzyme: isocitrate dehydrogenase [Chlorobium limicola], encoded by idh (Q8L0X8); cofactors: NADPH; inhibited by oxaloacetate (competitive)
   follows step 5
8. 2-oxoglutarate + L-glutamine + 2 reduced ferredoxin [iron-sulfur] cluster + 2 H+ => 2 L-glutamate + 2 oxidized ferredoxin [iron-sulfur] cluster (EC 1.4.7.1; GLUTAMATE-SYNTHASE-FERREDOXIN-RXN)
   enzyme: glutamate synthase, gene not recorded (protein glutamate synthase (ferredoxin-dependent))
   enzyme: glutamate synthase (ferredoxin) [Synechococcus elongatus], encoded by glsF (Q31PU9)
   enzyme: glutamate synthase [Arabidopsis thaliana], encoded by GLU1

Genes (33): pdk1, PPC3, ppcA, ppc, pep1, gltA, gltA2, CS, aarA, CIT3, prpC, citZ, CSY4, ACO2, Aco, acnB, ACO1, acn, acnA, IDH-V, IDH-II, IDH3G, IDH3B, IDH3A, IDH1, IDH2, cICDH, icd, IDP2, icd1, idh, glsF, GLU1
